Organism: Pseudomonas putida (strain GB-1)

Member: Fatty acid oxidation complex subunit alpha, gene fadB (PputGB1_1676), UniProt B0KH74, EC 4.2.1.17, 5.1.2.3, 5.3.3.8, 1.1.1.35
  a (3S)-3-hydroxyacyl-CoA + NAD(+) = a 3-oxoacyl-CoA + NADH + H(+) [RHEA:22432]
  a (3S)-3-hydroxyacyl-CoA = a (2E)-enoyl-CoA + H2O [RHEA:16105]
  a 4-saturated-(3S)-3-hydroxyacyl-CoA = a (3E)-enoyl-CoA + H2O [RHEA:20724]
  (3S)-3-hydroxybutanoyl-CoA = (3R)-3-hydroxybutanoyl-CoA [RHEA:21760]
  a (3Z)-enoyl-CoA = a 4-saturated (2E)-enoyl-CoA [RHEA:45900]
  a (3E)-enoyl-CoA = a 4-saturated (2E)-enoyl-CoA [RHEA:45228]
  Evidence for the pathway: by sequence model

Pathway: fatty acid beta-oxidation (lipid metabolism) in Pseudomonas putida (strain GB-1).
